SAA1: innate immunity interactions
Curated in InnateDB. Organism: Homo sapiens.

- Complex of 103 interactors (physical association). anti bait coimmunoprecipitation, peripheral blood, PMID 22278372